A compound

Properties:
- Formula: C4H10O4
- Exact mass: 122.0579
- Mol weight: 122.12

Reactions:
- ATP + this compound <=> ADP + D-Erythritol 4-phosphate (R02430, EC 2.7.1.27)
- ATP + this compound <=> ADP + D-Erythritol 1-phosphate (R11536, EC 2.7.1.215)

Pathways:
- ABC transporters (map02010)

Name of this compound: Erythritol
KEGG compound C00503
Also called: Erythrol; Phycitol; Phycite; Erythrite

Comment:
- Same as: D08915

Cross-references:
- CAS: 149-32-6
- PubChem: 3786
- KNApSAcK: C00001161
- PDB-CCD: MRY[PDBj]
- NIKKAJI: J43.360H
